Pathway figure: Overview of early pathway steps leading to Taxol (1) (a typical 13Alpha-hydroxy taxoid) and taxuyunnanine C (5) (a typical 14Beta-hydroxy taxoid)
Paper: Feeding Cultured Taxus Cells with Early Precursors Reveals Bifurcations in the Taxoid Biosynthetic Pathway. Raymond E.B. Ketchum, et al. Phytochemistry. ;68(3):335-341. PMC1995239, F1

Caption: Overview of early pathway steps leading to Taxol (1) (a typical 13α-hydroxy taxoid) and taxuyunnanine C (5) (a typical 14β-hydroxy taxoid). Taxoids bearing oxygen functions at both the C13 and C14 positions are quite rare. TS is taxadiene synthase; T5OH is taxadiene 5α-hydroxylase.
